L-arginine biosynthesis in Chloroflexus aurantiacus (strain ATCC 29364 / DSM 637 / Y-400-fl)

Class: Amino-acid biosynthesis

Sub-pathway: L-arginine from L-ornithine and carbamoyl phosphate
Step 3 of 3: Argininosuccinate lyase, gene argH (Chy400_3610), UniProt B9LD91, EC 4.3.2.1
  2-(N(omega)-L-arginino)succinate = fumarate + L-arginine [RHEA:24020]
  Location: Cytoplasm
  Evidence for the pathway: by sequence model

Sub-pathway: N(2)-acetyl-L-ornithine from L-glutamate
Step 2 of 4: Acetylglutamate kinase, gene argB (Chy400_3668), UniProt B9LDR9, EC 2.7.2.8
  N-acetyl-L-glutamate + ATP = N-acetyl-L-glutamyl 5-phosphate + ADP [RHEA:14629]
  Location: Cytoplasm
  Evidence for the pathway: by sequence model
